Idoxuridine Drug Metabolism Action Pathway (SMP0142710)

Organism: Homo sapiens
Category: Metabolite Pathway / Drug Action

Compounds and other labels in the diagram:
Idoxuridine